Mrps10 (MGI:MGI:1928139)
Organism: Mus musculus
Type: Gene Ontology causal activity model

Annotated activities:
- Mrps10 has structural constituent of ribosome [PMID 10938081]
Other statements:
- Mrps10 (located in mitochondrion) [PMID 18614015]
- Mrps10 (part of mitochondrial small ribosomal subunit) [PMID 10938081]